One subsystem of iEcDH1_1363, a genome-scale metabolic model of Escherichia coli DH1: 12 reactions and 12 genes.
The model file names no subsystems; reactions are grouped by the subsystem or pathway that their identifiers have in BiGG, VMH, KEGG or MetaCyc, so a group may be only a fragment of its pathway.

1. Aldehyde dehydrogenase  4 hydroxy 3 nitrophenylacetaldehyde  NAD
   4 Hydroxy 3 Nitro Phenylacetaldehyde + H2O + NAD+ -> 4 Hydroxy 3 Nitro Phenylacetic acid + 2 H+ + NADH  (cytosol)
   Genes: EcDH1_2260

2. Phenylacetyl CoA thioesterase, EC 3.1.2.20
   H2O + 4 Hydroxyphenylacetyl CoA -> 4-Hydroxyphenylacetate + CoA  (cytosol)
   Genes: EcDH1_2249

3. Phenylacetyl CoA thioesterase
   2 Hydroxyphenylacetyl CoA + H2O -> 2-Hydroxyphenylacetate + CoA  (cytosol)
   Genes: EcDH1_2249

4. Phenylacetyl CoA thioesterase, EC 3.1.2.23, 3.1.2.20
   3 Hydroxyphenylacetyl CoA + H2O -> 3 Hydroxyphenylacetic acid + CoA  (cytosol)
   Genes: EcDH1_2249

5. Phenylacetyl CoA oxygenase/reductase
   Hydrogen + O2 + Phenylacetyl-CoA -> 2 3 Dihydroxy 2 3 dihydrophenylacetyl CoA  (cytosol)
   Genes: (paaA and EcDH1_2256 and EcDH1_2255 and EcDH1_2254 and EcDH1_2253) or (paaA and EcDH1_2256 and EcDH1_2255 and EcDH1_2254)

6. Phenylacetic acid transport via outer membrane porin
   Phenylacetic acid [extracellular space] <-> Phenylacetic acid [periplasm]
   Genes: EcDH1_3366 or EcDH1_2714 or EcDH1_2269 or EcDH1_1443

7. 3 Nitrotyramine oxygen oxidoreductase deaminating  flavin containing   periplasm
   3 Nitrotyramine + H2O + O2 -> 4 Hydroxy 3 Nitro Phenylacetaldehyde + Hydrogen peroxide + Ammonium  (periplasm)
   Genes: EcDH1_2259

8. Phenylacetyl CoA thioesterase
   3 4 Dihydroxyphenylacetyl CoA + H2O -> 3,4-Dihydroxyphenylacetaldehyde + CoA  (cytosol)
   Genes: EcDH1_2249

9. Aldehyde dehydrogenase  3 4 dihydroxyphenylacetaldehyde  NAD, EC 1.2.1.5, 1.2.1.29, 1.2.1.3
   3,4-Dihydroxyphenylacetaldehyde + H2O + NAD+ -> 3-4-Dihydroxyphenylacetate + 2 H+ + NADH  (cytosol)
   Genes: EcDH1_2260

10. Aldehyde dehydrogenase  4 hydroxyphenylacetaldehyde  NAD, EC 1.2.1.53
   4-Hydroxyphenylacetaldehyde + H2O + NAD+ -> 4-Hydroxyphenylacetate + 2 H+ + NADH  (cytosol)
   Genes: EcDH1_2260

11. Phenylacetyl CoA thioesterase
   3 5 Dihydroxyphenylacetyl CoA + H2O -> 3 5 Dihydroxyphenylacetic acid + CoA  (cytosol)
   Genes: EcDH1_2249

12. Phenylacetyl CoA thioesterase, EC 3.1.2.23, 3.1.2.-, 3.1.2.20
   H2O + Phenylacetyl-CoA -> CoA + Phenylacetic acid  (cytosol)
   Genes: EcDH1_2249

Genes: EcDH1_2260, EcDH1_2249, paaA, EcDH1_2256, EcDH1_2255, EcDH1_2254, EcDH1_2253, EcDH1_3366, EcDH1_2714, EcDH1_2269, EcDH1_1443, EcDH1_2259

Subsystem: Aromatic Acid Breakdown